Candidate Homo sapiens genes, from OCR of the figure and alias matching: ULK3, VPS18, UNK, VPS41, RICTOR, RRAGA, MOGS, RRAGC, RRAGD, RRAGB, CDC73, BYSL, FLCN, RPTOR, TELO2, NGDN, STK38, RPS6KB1, RHEB, ATG12, PRKAA2, MKNK2, ATG7, GH2, PRKAA1, GTF3C2, TNS1, PREX2, DMD, PDK2, MAF1, MEFV, PLEK, FOXP2, NRAS, STAT6, IGF2, RHOD, MAPKAP1, GPHN, FBXO32, BIK, KDR

Caption: . mTOR regulatory molecular network (obtained in STRING DB).
Paper: Preclinical evaluation of the PI3K/Akt/mTOR pathway in animal models of multiple sclerosis. Santa Mammana, et al. Oncotarget. 2018 Feb 2;9(9):8263-8277. PMC5823598, Figure 1
Pathway figure: Preclinical evaluation of the PI3K/Akt/mTOR pathway in animal models of multiple sclerosis
